A mathematical model

Component membrane
  values: V = -64 millivolt, tau = 20 millisecond
  d(V)/dtime = (-(i_Ca + i_K + i_K_ATP + i_s)) / tau
Component calcium_current
  values: g_Ca = 3.6 nanoS, V_Ca = 25 millivolt
  i_Ca = g_Ca * m_infinity * (V - V_Ca)
Component calcium_current_m_gate
  values: V_m = -20 millivolt, theta_m = 12 millivolt
  m_infinity = 1 / (1 + exp((V_m - V) / theta_m))
Component potassium_current
  values: V_K = -75 millivolt, g_K = 10 nanoS
  i_K = g_K * n * (V - V_K)
Component potassium_current_n_gate
  values: n = 0.01, V_n = -17 millivolt, theta_n = 5.6 millivolt, lambda = 0.9
  d(n)/dtime = lambda * (n_infinity - n) / tau
  n_infinity = 1 / (1 + exp((V_n - V) / theta_n))
Component slow_current
  values: g_s = 4 nanoS
  i_s = g_s * s * (V - V_K)
Component slow_current_s_gate
  values: s = 0.01, V_s = -22 millivolt, theta_s = 8 millivolt, tau_s = 20000 millisecond
  d(s)/dtime = (s_infinity - s) / tau_s
  s_infinity = 1 / (1 + exp((V_s - V) / theta_s))
Component ATP_sensitive_potassium_current
  values: g_K_ATP = 1.2 nanoS, p = 0.5
  i_K_ATP = g_K_ATP * p * (V - V_K)

This is Enhancement Of Emergent Bursting In Pancreatic Beta-Cells (CellML model, repository ModelEngineering/ExplorerSB).

Publication: PMID 11093836

This model has been validated and is known to run in OpenCell and COR to recreate the published results (figure 1). The paper by Devries and Sherman describes several different parameter sets including single cell and two cell sets, and also describes a deterministic and a stochastic model. This CellML model uses equations 1-3 and the parameters given in table 1 for the single cell deterministic model. For this particular model lambda = 0.9. Note there is a unit inconsistency in the equation for V, but our attempts to balance the units for this equation resulted in a model which no longer worked.
ABSTRACT: Secretion of insulin by electrically coupled populations of pancreatic beta -cells is governed by bursting electrical activity. Isolated beta -cells, however, exhibit atypical bursting or continuous spike activity. We study bursting as an emergent property of the population, focussing on interactions among the subclass of spiking cells. These are modelled by equipping the fast subsystem with a saddle-node-loop bifurcation, which makes it monostable. Such cells can only spike tonically or remain silent when isolated, but can be induced to burst with weak diffusive coupling. With stronger coupling, the cells revert to tonic spiking. We demonstrate that the addition of noise dramatically increases, via a phenomenon like stochastic resonance, the coupling range over which bursting is seen.
The original paper reference is cited below:
Channel Sharing in Pancreatic Beta-Cells Revisited: Enhancement of Emergent Bursting by Noise, Gerda De Vries and Arthur Sherman, 2000, The Journal Of Theoretical Biology , 207, 513-530. PubMed ID: 11093836